LSM8 (N(alpha)-acetyltransferase 38, NatC auxiliary subunit)
Signalling relations curated in SPIKE. Organism: Homo sapiens.

- Interacts with: THUMPD3 (Y2H) [PMID 17145710]; LSM2 (Y2H) [PMID 14667819, 17145710]; LSM3 (Y2H) [PMID 17145710]; DBF4 (Y2H) [PMID 17145710]; ITSN2 (Y2H) [PMID 17145710]; PGD (Y2H) [PMID 17145710]; PDCD2 (Y2H) [PMID 17145710]; LSM4 (Y2H) [PMID 17145710]; EXOSC10 (Y2H) [PMID 17145710]; SNRPD1 (Y2H) [PMID 17145710]; TALDO1 (Y2H) [PMID 17145710]; MTHFR (Y2H) [PMID 17145710]; MINDY1 (Y2H) [PMID 17145710]; LSM6 (Y2H) [PMID 17145710]; LSM7 (Y2H) [PMID 17145710]; IFNLR1 (Y2H) [PMID 17145710]; RPL24 (Y2H) [PMID 17145710]; UPF1 (Y2H) [PMID 17145710]; IGHMBP2 (Y2H) [PMID 17145710]; GTF2I (Y2H) [PMID 17145710]; SEPTIN5 (Y2H) [PMID 17145710]; DCP1A (Y2H) [PMID 17145710]